1-Acyl-sn-glycero-3-phosphoethanolamine tetradecanoyl (cpd15314) in ModelSEED biochemistry

formula C19H40NO7P, charge 0, mass 425.0

BiGG 1agpe140

Formed in:
- H2O + phosphatidylethanolamine ditetradecanoyl <=> H+ + Myristic acid + 1-Acyl-sn-glycero-3-phosphoethanolamine tetradecanoyl (rxn09152, EC 3.1.1.4)
Consumed in:
- H2O + 1-Acyl-sn-glycero-3-phosphoethanolamine tetradecanoyl <=> H+ + Glycerophosphoethanolamine + Myristic acid (rxn08804, EC 3.1.1.5)